Alditols (cpd22321) in ModelSEED biochemistry

formula C2H5O2R, charge 0; SMILES *C(O)CO

MetaCyc Alditols

Consumed in:
- Alditols + NAD-P-OR-NOP <=> H+ + Aldoses + NADH-P-OR-NOP (rxn19120, EC 1.1.1.21)
- O2 + Alditols <=> H2O2 + Aldoses (rxn25940, EC 1.1.3.41)